# The Transmembrane Protein 204 (TMEM204) Family (TC 8.A.130)

Transporter Classification Database family. Class 8: Accessory Factors Involved in Transport; subclass 8.A: Auxiliary transport proteins.

The Transmembrane Protein 204 (TMEM204) Family TMEM204, a 4 TMS (1 + 3 TMS arrangement) of Homo sapiens can influence paracellular permeability, and it appears to be involved in cell-cell interactions through adherens. Ir is a hypoxically regulated junctional protein (claudin-like protein of 24 kDa, CLP24) (Kearsey et al. 2004). It shows homology to the myelin protein 22/epithelial membrane protein 1/claudin family of cell junction proteins, which are involved in the modulation of paracellular permeability. The CLP24 protein contains a C-terminal protein-protein interaction domain, characteristic of the four transmembrane spanning (tetraspan) family of proteins, which includes myelin protein 22, and are involved in cell adhesion at tight, gap and adherens junctions. Expression profiling analyses showed that CLP24 is highly expressed in lung, heart, kidney and placental tissues. Cellular studies confirmed that the CLP24 protein localizes to cell-cell junctions and co-localizes with the beta-catenin adherens junction-associated protein but not with tight junctions. Over-expression of CLP24 results in decreased adhesion between cells, and functional paracellular flux studies confirm that over-expression of the CLP24 protein modulates the junctional barrier function (Kearsey et al. 2004).